Reaction: 2 NADH (MNXM10) + Diacylglyceryl-N,N,N-trimethylhomoserine (18:1(9Z)/18:3(5Z,9Z,12Z)) (MNXM146379) + O2 (MNXM735438) = Diacylglyceryl-N,N,N-trimethylhomoserine (18:2(9Z,12Z)/18:3(5Z,9Z,12Z)) (MNXM146270) + 2 NAD(+) (MNXM8) + 2 H2O (WATER)
Not balanced or not checked.

The same reaction in each source database:
- BiGG: 2 H2O H2O + 2 Nicotinamide adenine dinucleotide + Diacylglyceryl-N,N,N-trimethylhomoserine (18:2(9Z,12Z)/18:3(5Z,9Z,12Z)) = 2 Nicotinamide adenine dinucleotide - reduced + O2 O2 + Diacylglyceryl-N,N,N-trimethylhomoserine (18:1(9Z)/18:3(5Z,9Z,12Z))
- ModelSEED: 2 NADH + O2 + 2 H+ + diacylglyceryl-N,N,N-trimethylhomoserine (18:1(9Z)/18:3(5Z,9Z,12Z)) = 2 H2O + 2 NAD + diacylglyceryl-N,N,N-trimethylhomoserine (18:2(9Z,12Z)/18:3(5Z,9Z,12Z))

Names: Oleate desaturase (18:2(9Z,12Z)/18:3(5Z,9Z,12Z)) (DGTS); oleate desaturase (18:2(9Z,12Z)/18:3(5Z,9Z,12Z)) (DGTS); R_DGTSDS1829Z12Z1835Z9Z12Z

Source identifiers: BiGG DGTSDS1829Z12Z1835Z9Z12Z, ModelSEED rxn34946
MetaNetX MNXR97343
